2,6-dimethylquinoline
Homo sapiens, Comparative Toxicogenomics Database, MeSH C524212

2,6-dimethylquinoline results in increased activity of protein:
- ESR1 (PMID 30896932)

Effects on cell and tissue processes:
- 2,6-dimethylquinoline results in increased positive regulation of intracellular estrogen receptor signaling pathway, in Cell Line, Tumor (PMID 30896932)
